Automatic matches of the figure's words to Homo sapiens gene names (unchecked): PSC, STAT3, LIF, CTHRC1, LIFR
Automatic matches of the figure's words to Mus musculus gene names (unchecked): Stat3, Lif, Cthrc1, Caf

Caption: Schematic illustration of CAFs‐derived CTHRC1 promotes pancreatic cancer development and metastasis, cell migration, and tumor metastasis through the LIF‐STAT3 axis. CTHRC1 in CAFs can positively regulate the expression of LIF, thereby mediating the activation of the STAT3 signaling pathway in pancreatic cancer cells and promoting the proliferation and migration functions of pancreatic cancer cells
Paper: CTHRC1 Derived From Cancer‐Associated Fibroblasts Promotes Pancreatic Cancer Progression and Metastasis via the LIF‐STAT3 Pathway. Hang Yin, et al. Cancer Med. 2025 Aug;14(15). PMC12317280, F8
Pathway figure: CAFs‐derived CTHRC1 promotes pancreatic cancer development and metastasis, cell migration, and tumor metastasis through the LIF‐STAT3 axis
